Transport reactions in Dinoroseobacter shibae
Subsystem of Rex2013 - Genome scale metabolic model of D.shibae (iDsh827) (BioModels MODEL1308180000), a genome-scale metabolic model of Dinoroseobacter shibae. It holds 66 reactions.

reaction | equation | compartment | EC | gene rule | PMID
R3: -boundary-(R)-3-hydroxybutanoate_flux | (R)-3-hydroxybutanoate ex b [extra_organism] <=> (R)-3-hydroxybutanoate_ex [cytosol] | several | - | - | -
R4: -boundary-(R)-lactate_flux | (R)-lactate ex b [extra_organism] <=> (R)-lactate_ex [cytosol] | several | - | - | -
R6: -boundary-(S)-lactate_flux | (S)-lactate ex b [extra_organism] <=> (S)-lactate_ex [cytosol] | several | - | - | -
R8: -boundary-2-oxoglutarate_flux | 2-oxoglutarate ex b [extra_organism] <=> 2-oxoglutarate_ex [cytosol] | several | - | - | -
R9: -boundary-4-aminobenzoate_flux | 4-aminobenzoate ex b [extra_organism] <=> 4-aminobenzoate_ex [cytosol] | several | - | - | -
R11: -boundary-4-methylphenol_flux | 4-methylphenol [cytosol] => 4-methylphenol_b [extra_organism] | several | - | - | -
R12: -boundary-5-deoxy-D-ribose_flux | 5-deoxy-D-ribose [cytosol] => 5-deoxy-D-ribose_b [extra_organism] | several | - | - | -
R14: -boundary-CO2_flux | CO2 ex b [extra_organism] <=> CO2_ex [cytosol] | several | - | - | -
R16: -boundary-Co2+_flux | Co2+ ex b [extra_organism] <=> Co2+_ex [cytosol] | several | - | - | -
R18: -boundary-D-ribitol_flux | D-ribitol ex b [extra_organism] <=> D-ribitol_ex [cytosol] | several | - | - | -
R19: -boundary-D-xylitol_flux | D-xylitol ex b [extra_organism] <=> D-xylitol_ex [cytosol] | several | - | - | -
R20: -boundary-Fe2+_flux | Fe2+ ex b [extra_organism] <=> Fe2+_ex [cytosol] | several | - | - | -
R22: -boundary-H2O_flux | H2O ex b [extra_organism] <=> H2O_ex [cytosol] | several | - | - | -
R24: -boundary-L-alanine_flux | L-alanine ex b [extra_organism] <=> L-alanine_ex [cytosol] | several | - | - | -
R25: -boundary-L-aspartate_flux | L-aspartate ex b [extra_organism] <=> L-aspartate_ex [cytosol] | several | - | - | -
R26: -boundary-L-glutamate_flux | L-glutamate ex b [extra_organism] <=> L-glutamate_ex [cytosol] | several | - | - | -
R27: -boundary-L-glutamine_flux | L-glutamine ex b [extra_organism] <=> L-glutamine_ex [cytosol] | several | - | - | -
R29: -boundary-Mg2+_flux | Mg2+ ex b [extra_organism] <=> Mg2+_ex [cytosol] | several | - | - | -
R31: -boundary-N2_flux | N2 ex b [extra_organism] <=> N2_ex [cytosol] | several | - | - | -
R33: -boundary-PHB_flux | PHB ex b [extra_organism] <=> PHB_ex [cytosol] | several | - | - | -
R35: -boundary-UNKNOWN_flux | UNKNOWN [cytosol] => UNKNOWN_b [extra_organism] | several | - | - | -
R36: -boundary-acetate_flux | acetate ex b [extra_organism] <=> acetate_ex [cytosol] | several | - | - | -
R38: -boundary-adenine_flux | adenine ex b [extra_organism] <=> adenine_ex [cytosol] | several | - | - | -
R39: -boundary-alpha-D-glucose_flux | alpha-D-glucose ex b [extra_organism] <=> alpha-D-glucose_ex [cytosol] | several | - | - | -
R40: -boundary-alpha-D-xylopyranose_flux | alpha-D-xylopyranose ex b [extra_organism] <=> alpha-D-xylopyranose_ex [cytosol] | several | - | - | -
R41: -boundary-alpha-L-rhamnose_flux | alpha-L-rhamnose ex b [extra_organism] <=> alpha-L-rhamnose_ex [cytosol] | several | - | - | -
R42: -boundary-alpha-maltose_flux | alpha-maltose ex b [extra_organism] <=> alpha-maltose_ex [cytosol] | several | - | - | -
R43: -boundary-ammonia_flux | ammonia ex b [extra_organism] <=> ammonia_ex [cytosol] | several | - | - | -
R44: -boundary-beta-D-fructofuranose_flux | beta-D-fructofuranose ex b [extra_organism] <=> beta-D-fructofuranose_ex [cytosol] | several | - | - | -
R45: -boundary-beta-D-glucose_flux | beta-D-glucose ex b [extra_organism] <=> beta-D-glucose_ex [cytosol] | several | - | - | -
R46: -boundary-beta-D-ribofuranose_flux | beta-D-ribofuranose ex b [extra_organism] <=> beta-D-ribofuranose_ex [cytosol] | several | - | - | -
R47: -boundary-biotin_flux | biotin ex b [extra_organism] <=> biotin_ex [cytosol] | several | - | - | -
R49: -boundary-citrate_flux | citrate ex b [extra_organism] <=> citrate_ex [cytosol] | several | - | - | -
R50: -boundary-cytosine_flux | cytosine ex b [extra_organism] <=> cytosine_ex [cytosol] | several | - | - | -
R51: -boundary-dimethyl sulfide flux | dimethyl sulfide ex b [extra_organism] <=> dimethyl sulfide ex [cytosol] | several | - | - | -
R53: -boundary-dimethyl sulfoxide flux | dimethyl sulfoxide ex b [extra_organism] <=> dimethyl sulfoxide ex [cytosol] | several | - | - | -
R55: -boundary-dimethylsulfoniopropionate_flux | dimethylsulfoniopropionate ex b [extra_organism] <=> dimethylsulfoniopropionate_ex [cytosol] | several | - | - | -
R56: -boundary-ethanol_flux | ethanol ex b [extra_organism] <=> ethanol_ex [cytosol] | several | - | - | -
R57: -boundary-fumarate_flux | fumarate ex b [extra_organism] <=> fumarate_ex [cytosol] | several | - | - | -
R58: -boundary-glucuronamide_flux | glucuronamide ex b [extra_organism] <=> glucuronamide_ex [cytosol] | several | - | - | -
R59: -boundary-glycerol_flux | glycerol ex b [extra_organism] <=> glycerol_ex [cytosol] | several | - | - | -
R60: -boundary-glycolaldehyde_flux | glycolaldehyde [cytosol] => glycolaldehyde_b [extra_organism] | several | - | - | -
R61: -boundary-glycolate_flux | glycolate ex b [extra_organism] <=> glycolate_ex [cytosol] | several | - | - | -
R62: -boundary-glyoxylate_flux | glyoxylate ex b [extra_organism] <=> glyoxylate_ex [cytosol] | several | - | - | -
R63: -boundary-guanosine_flux | guanosine ex b [extra_organism] <=> guanosine_ex [cytosol] | several | - | - | -
R64: -boundary-inosine_flux | inosine ex b [extra_organism] <=> inosine_ex [cytosol] | several | - | - | -
R65: -boundary-methanethiol_flux | methanethiol ex b [extra_organism] <=> methanethiol_ex [cytosol] | several | - | - | -
R67: -boundary-myo-inositol_flux | myo-inositol ex b [extra_organism] <=> myo-inositol_ex [cytosol] | several | - | - | -
R68: -boundary-nicotinate_flux | nicotinate ex b [extra_organism] <=> nicotinate_ex [cytosol] | several | - | - | -
R70: -boundary-nitrate_flux | nitrate ex b [extra_organism] <=> nitrate_ex [cytosol] | several | - | - | -
R71: -boundary-oxygen alpha-ribazole flux | oxygen alpha-ribazole b [extra_organism] => oxygen_alpha-ribazole [cytosol] | several | - | - | -
R72: -boundary-oxygen_flux | oxygen ex b [extra_organism] <=> oxygen_ex [cytosol] | several | - | - | -
R74: -boundary-parabanate_flux | parabanate ex b [extra_organism] <=> parabanate_ex [cytosol] | several | - | - | -
R75: -boundary-phosphate_flux | phosphate ex b [extra_organism] <=> phosphate_ex [cytosol] | several | - | - | -
R76: -boundary-photons_flux | photons_b [extra_organism] => photons [cytosol] | several | - | - | - Closed in the default model.
R77: -boundary-propionate_flux | propionate ex b [extra_organism] <=> propionate_ex [cytosol] | several | - | - | -
R78: -boundary-proton_flux | H+_b [extra_organism] <=> H+ [cytosol] | several | - | - | -
R79: -boundary-pyruvate_flux | pyruvate ex b [extra_organism] <=> pyruvate_ex [cytosol] | several | - | - | -
R80: -boundary-succinate_flux | succinate ex b [extra_organism] <=> succinate_ex [cytosol] | several | - | - | -
R81: -boundary-sulfate_flux | sulfate ex b [extra_organism] <=> sulfate_ex [cytosol] | several | - | - | -
R83: -boundary-uracil_flux | uracil ex b [extra_organism] <=> uracil_ex [cytosol] | several | - | - | -
R84: -boundary-urate_flux | urate [cytosol] => urate_b [extra_organism] | several | - | - | -
R85: -boundary-urea_flux | urea ex b [extra_organism] <=> urea_ex [cytosol] | several | - | - | -
R87: -boundary-xanthine_flux | xanthine ex b [extra_organism] <=> xanthine_ex [cytosol] | several | - | - | -
R477: -no_pathway-2.5.1.--RXN-7673 | chlorophyllide_b [extra_organism] + all-trans-geranyl-geranyl_diphosphate [cytosol] + H+ [cytosol] <=> geranylgeranyl-chlorophyll_b [extra_organism] + diphosphate [cytosol] | several | - | - | -
R932: chlorophyll_cycle-2.5.1.--RXN-7674 | chlorophyllide_b [extra_organism] + phytyl_diphosphate [cytosol] + H+ [cytosol] => chlorophyll_b [extra_organism] + diphosphate [cytosol] | several | - | - | -